Sodium Chloride, Dietary (part 1 of 2)
Rattus norvegicus, Comparative Toxicogenomics Database, MeSH D017673

Sodium Chloride, Dietary results in increased expression of mRNA:
- Ace, Ace2, Agtr1a, Nr3c2 (PMID 18796534)
- Hmox1, Nos2, Ptgs2 (PMID 20308610)
- Cybb, Ncf1 (PMID 26518973)
- Il1b, Il6 (PMID 28693025)
- Agt (PMID 19211690)
- Avp (PMID 28579251)
- Nos1 (PMID 32032643)
- Prkaa1 (PMID 20349193)
- Ptger3 (PMID 10432392)
- Slc12a1 (PMID 17414671)
- Slc2a4 (PMID 14670806)

Sodium Chloride, Dietary results in increased expression of protein:
- Ace, Cybb, Il1b, Nox4, Th (PMID 25891026)
- Agt (PMID 19211690)
- Avp (PMID 28579251)
- Fos (PMID 28844481)
- Hif1a (PMID 20308610)
- Hmox1 (PMID 12511545)
- Ncf1 (PMID 26518973)
- Nos1 (PMID 32032643)
- Nppa (PMID 15177930)
- Slc2a4 (PMID 14670806)
- Trpv4 (PMID 19075100)
- Vim (PMID 30450786)

Sodium Chloride, Dietary results in decreased expression of protein:
- Gad1, Il10 (PMID 25891026)
- Scnn1a, Scnn1g (PMID 18024548)
- Sod1, Sod2 (PMID 23443725)
- Cbs (PMID 28185984)
- Egln1 (PMID 20308610)
- Hsf1 (PMID 30450786)
- Insr (PMID 14633139)
- Nfe2l2 (PMID 28844481)
- Ren (PMID 19211690)

Sodium Chloride, Dietary results in decreased expression of mRNA:
- Klk1, Ren (PMID 18796534)
- Prkab1, Prkag2 (PMID 20349193)
- Egln1 (PMID 20308610)
- Insr (PMID 14633139)

Sodium Chloride, Dietary results in increased expression of:
- Ace, AGTR1, Il1b, Il6, Ncf1 (PMID 26518973)

Sodium Chloride, Dietary deficiency results in increased expression of mRNA:
- Hsp90aa1, Hsp90ab1 (PMID 15497505)
- Ptger4 (PMID 10432392)

Sodium Chloride, Dietary results in decreased expression of:
- Il10, Sod1 (PMID 26518973)

Sodium Chloride, Dietary results in increased phosphorylation of protein:
- Irs1, Irs2 (PMID 14670806)

Sodium Chloride, Dietary affects the localization of protein:
- Scnn1b (PMID 18024548)
- Slc2a4 (PMID 14670806)

Sodium Chloride, Dietary deficiency results in decreased expression of mRNA:
- Ass1 (PMID 15257170)

Sodium Chloride, Dietary affects the expression of mRNA:
- Cma1 (PMID 18796534)

Sodium Chloride, Dietary affects the expression of mRNA alternative form:
- Dab2 (PMID 17303656)

Sodium Chloride, Dietary affects the expression of protein alternative form:
- Dab2 (PMID 17303656)

Sodium Chloride, Dietary results in increased expression of protein modified form:
- Ikbkb (PMID 28844481)

Sodium Chloride, Dietary results in increased activity of protein:
- Rela (PMID 28844481)

Sodium Chloride, Dietary deficiency results in increased activity of protein:
- Ren (PMID 10432392)

Sodium Chloride, Dietary results in decreased activity of protein:
- Ren (PMID 10432392)

Interactions in context:
- Amitrole promotes the reaction [Sodium Chloride, Dietary results in increased expression of ACE protein] (PMID 25891026)
- catalase-polyethylene glycol inhibits the reaction [Sodium Chloride, Dietary results in increased expression of ACE protein] (PMID 25891026)
- Thioctic Acid inhibits the reaction [Sodium Chloride, Dietary results in increased expression of ACE] (PMID 26518973)
- [Piracetam co-treated with Rosuvastatin Calcium] inhibits the reaction [[Sodium Chloride, Dietary co-treated with Cholesterol, Dietary co-treated with Coconut Oil] results in increased activity of ACHE protein] (PMID 28441890)
- Rosuvastatin Calcium inhibits the reaction [[Sodium Chloride, Dietary co-treated with Cholesterol, Dietary co-treated with Coconut Oil] results in increased activity of ACHE protein] (PMID 28441890)
- [Sodium Chloride, Dietary co-treated with Cholesterol, Dietary co-treated with Coconut Oil] results in increased activity of ACHE protein (PMID 28441890)
- AM 251 promotes the reaction [[Water deficiency co-treated with Sodium Chloride, Dietary deficiency] results in increased expression of AGRP mRNA] (PMID 26468265)
- [Water deficiency co-treated with Sodium Chloride, Dietary deficiency] results in increased expression of AGRP mRNA (PMID 26468265)
- AGT protein modified form inhibits the reaction [Sodium Chloride, Dietary results in decreased expression of SOD1 protein] (PMID 23443725)
- AGT protein modified form results in decreased susceptibility to Sodium Chloride, Dietary (PMID 23443725)
- Testosterone affects the reaction [Sodium Chloride, Dietary results in increased expression of AGT mRNA] (PMID 19211690)
- Testosterone affects the reaction [Sodium Chloride, Dietary results in increased expression of AGT protein] (PMID 19211690)
- Thioctic Acid inhibits the reaction [Sodium Chloride, Dietary results in increased expression of AGTR1] (PMID 26518973)
- [Desoxycorticosterone Acetate co-treated with Sodium Chloride, Dietary co-treated with Potassium Chloride] results in increased expression of ANXA1 mRNA (PMID 22228705)
- [Desoxycorticosterone Acetate co-treated with Sodium Chloride, Dietary co-treated with Potassium Chloride] results in increased expression of APOE mRNA (PMID 22228705)
- [Desoxycorticosterone Acetate co-treated with Sodium Chloride, Dietary co-treated with Potassium Chloride] results in decreased expression of AQP1 mRNA (PMID 22228705)
- ASS1 protein affects the susceptibility to Sodium Chloride, Dietary (PMID 15257170)
- [Desoxycorticosterone Acetate co-treated with Sodium Chloride, Dietary] results in decreased expression of ATP2A2 protein (PMID 30290168)
- Metformin inhibits the reaction [[Desoxycorticosterone Acetate co-treated with Sodium Chloride, Dietary] results in decreased expression of ATP2A2 protein] (PMID 30290168)
- AM 251 promotes the reaction [[Water deficiency co-treated with Sodium Chloride, Dietary deficiency] results in increased expression of AVP mRNA] (PMID 26468265)
- arachidonyl-2-chloroethylamide inhibits the reaction [[Water deficiency co-treated with Sodium Chloride, Dietary deficiency] results in increased expression of AVP mRNA] (PMID 26468265)
- Chlorodiphenyl (54% Chlorine) inhibits the reaction [Sodium Chloride, Dietary results in increased expression of AVP mRNA] (PMID 28579251)
- Chlorodiphenyl (54% Chlorine) inhibits the reaction [Sodium Chloride, Dietary results in increased expression of AVP protein] (PMID 28579251)
- [octabromodiphenyl ether DE-79 co-treated with Sodium Chloride, Dietary] results in increased expression of AVP mRNA (PMID 32032643)
- octabromodiphenyl ether DE-79 inhibits the reaction [Sodium Chloride, Dietary results in increased expression of AVP mRNA] (PMID 32032643)
- octabromodiphenyl ether DE-79 inhibits the reaction [Sodium Chloride, Dietary results in increased expression of AVP protein] (PMID 32032643)
- pentabromodiphenyl ether inhibits the reaction [Sodium Chloride, Dietary results in increased expression of AVP protein] (PMID 28579251)
- [Water deficiency co-treated with Sodium Chloride, Dietary deficiency] results in increased expression of AVP mRNA (PMID 26468265)
- [Water deficiency co-treated with Sodium Chloride, Dietary deficiency] results in increased secretion of AVP protein (PMID 26468265)
- [IGF2R protein alternative form results in increased susceptibility to Sodium Chloride, Dietary] which results in increased expression of BAD protein (PMID 30450786)
- Sodium Chloride, Dietary promotes the reaction [phorbol-12,13-didecanoate results in increased secretion of CALCA protein] (PMID 19075100)
- [AM 251 co-treated with Water deficiency co-treated with Sodium Chloride, Dietary deficiency] results in increased expression of CARTPT mRNA (PMID 26468265)
- [arachidonyl-2-chloroethylamide co-treated with Water deficiency co-treated with Sodium Chloride, Dietary deficiency] results in increased expression of CARTPT mRNA (PMID 26468265)
- [IGF2R protein alternative form results in increased susceptibility to Sodium Chloride, Dietary] which results in increased expression of CASP3 protein (PMID 30450786)
- [IGF2R protein alternative form results in increased susceptibility to Sodium Chloride, Dietary] which results in increased expression of CASP3 protein modified form (PMID 30450786)
- [Desoxycorticosterone Acetate co-treated with Sodium Chloride, Dietary co-treated with Potassium Chloride] results in decreased expression of CAT mRNA (PMID 22228705)
- GYY 4137 inhibits the reaction [Sodium Chloride, Dietary results in decreased expression of CBS protein] (PMID 28185984)
- Hydroxylamine promotes the reaction [Sodium Chloride, Dietary results in decreased expression of CBS protein] (PMID 28185984)
- [Desoxycorticosterone co-treated with Sodium Chloride, Dietary] results in increased expression of CCL2 mRNA (PMID 21135038)
- [Desoxycorticosterone co-treated with Sodium Chloride, Dietary] results in increased expression of CCL2 protein (PMID 21135038)
- Mineralocorticoid Receptor Antagonists inhibits the reaction [[Desoxycorticosterone co-treated with Sodium Chloride, Dietary] results in increased expression of CCL2 protein] (PMID 21135038)
- [Aldosterone co-treated with Sodium Chloride, Dietary] results in increased expression of CD80 mRNA (PMID 27773435)
- Eplerenone inhibits the reaction [[Aldosterone co-treated with Sodium Chloride, Dietary] results in increased expression of CD80 mRNA] (PMID 27773435)
- [Water deficiency co-treated with Sodium Chloride, Dietary deficiency] results in increased expression of CNR1 mRNA (PMID 26468265)
- [Water deficiency co-treated with Sodium Chloride, Dietary deficiency] results in increased expression of CNR1 protein (PMID 26468265)
- [Aldosterone co-treated with Sodium Chloride, Dietary] results in increased expression of COL1A1 mRNA (PMID 27773435)
- Eplerenone inhibits the reaction [[Aldosterone co-treated with Sodium Chloride, Dietary] results in increased expression of COL1A1 mRNA] (PMID 27773435)
- [Aldosterone co-treated with Sodium Chloride, Dietary] results in increased expression of COL3A1 mRNA (PMID 27773435)
- Eplerenone inhibits the reaction [[Aldosterone co-treated with Sodium Chloride, Dietary] results in increased expression of COL3A1 mRNA] (PMID 27773435)
- [AM 251 co-treated with Water deficiency co-treated with Sodium Chloride, Dietary deficiency] results in increased expression of CRH mRNA (PMID 26468265)
- 2-tert-butylhydroquinone inhibits the reaction [Sodium Chloride, Dietary results in increased expression of CYBB protein] (PMID 28844481)
- Amitrole promotes the reaction [Sodium Chloride, Dietary results in increased expression of CYBB protein] (PMID 25891026)
- catalase-polyethylene glycol inhibits the reaction [Sodium Chloride, Dietary results in increased expression of CYBB protein] (PMID 25891026)
- GYY 4137 inhibits the reaction [Sodium Chloride, Dietary results in increased expression of CYBB protein] (PMID 28185984)
- Hydroxylamine promotes the reaction [Sodium Chloride, Dietary results in increased expression of CYBB protein] (PMID 28185984)
- Thioctic Acid inhibits the reaction [Sodium Chloride, Dietary results in increased expression of CYBB] (PMID 26518973)
- [Desoxycorticosterone Acetate co-treated with Sodium Chloride, Dietary] results in increased expression of EDN1 protein (PMID 7721389)
- Mibefradil inhibits the reaction [[Sodium Chloride, Dietary co-treated with Desoxycorticosterone] results in increased expression of EDN1 mRNA] (PMID 8934362)
- [Sodium Chloride, Dietary co-treated with Desoxycorticosterone] results in increased expression of EDN1 mRNA (PMID 8934362)
- [Sodium Chloride, Dietary co-treated with Desoxycorticosterone] results in increased expression of EDN1 protein (PMID 1860718)
- EGLN1 inhibits the reaction [Sodium Chloride, Dietary results in increased expression of HIF1A protein] (PMID 20308610)
- EGLN1 inhibits the reaction [Sodium Chloride, Dietary results in increased expression of HMOX1 mRNA] (PMID 20308610)
- EGLN1 inhibits the reaction [Sodium Chloride, Dietary results in increased expression of NOS2 mRNA] (PMID 20308610)
- EGLN1 protein affects the susceptibility to Sodium Chloride, Dietary (PMID 24190904)
- [Aldosterone co-treated with Sodium Chloride, Dietary] results in increased expression of F2R mRNA (PMID 27773435)
- [Desoxycorticosterone co-treated with Sodium Chloride, Dietary] results in increased expression of FABP3 protein (PMID 21135038)
- Mineralocorticoid Receptor Antagonists inhibits the reaction [[Desoxycorticosterone co-treated with Sodium Chloride, Dietary] results in increased expression of FABP3 protein] (PMID 21135038)
- 2-tert-butylhydroquinone inhibits the reaction [Sodium Chloride, Dietary results in increased expression of FOS protein] (PMID 28844481)
- [Chlorodiphenyl (54% Chlorine) co-treated with Sodium Chloride, Dietary] results in increased expression of FOS mRNA (PMID 28579251)
- [Desoxycorticosterone Acetate co-treated with Sodium Chloride, Dietary co-treated with Potassium Chloride] results in decreased expression of FXYD2 mRNA (PMID 22228705)
- Amitrole promotes the reaction [Sodium Chloride, Dietary results in decreased expression of GAD1 protein] (PMID 25891026)
- catalase-polyethylene glycol inhibits the reaction [Sodium Chloride, Dietary results in decreased expression of GAD1 protein] (PMID 25891026)
- [Desoxycorticosterone Acetate co-treated with Sodium Chloride, Dietary co-treated with Potassium Chloride] results in decreased expression of GCG mRNA (PMID 22228705)
- [Desoxycorticosterone Acetate co-treated with Sodium Chloride, Dietary co-treated with Potassium Chloride] results in decreased expression of GCLC mRNA (PMID 22228705)
- [Desoxycorticosterone Acetate co-treated with Sodium Chloride, Dietary co-treated with Potassium Chloride] results in decreased expression of GLP1R mRNA (PMID 22228705)
- [Desoxycorticosterone Acetate co-treated with Sodium Chloride, Dietary co-treated with Potassium Chloride] results in decreased expression of GSTA5 mRNA (PMID 22228705)
- [Desoxycorticosterone Acetate co-treated with Sodium Chloride, Dietary co-treated with Potassium Chloride] results in decreased expression of GSTT1 mRNA (PMID 22228705)
- [Desoxycorticosterone Acetate co-treated with Sodium Chloride, Dietary co-treated with Potassium Chloride] results in decreased expression of GSTT2 mRNA (PMID 22228705)
- [Desoxycorticosterone co-treated with Sodium Chloride, Dietary] results in increased expression of HAVCR1 mRNA (PMID 21135038)
- AM 251 inhibits the reaction [[Water deficiency co-treated with Sodium Chloride, Dietary deficiency] results in increased expression of HCRT mRNA] (PMID 26468265)
- [Water deficiency co-treated with Sodium Chloride, Dietary deficiency] results in increased expression of HCRT mRNA (PMID 26468265)
- HIF1A protein results in decreased susceptibility to Sodium Chloride, Dietary (PMID 22349312)
- Sodium Chloride, Dietary deficiency results in increased expression of and affects the localization of HSP90AA1 protein (PMID 15497505)
- Sodium Chloride, Dietary deficiency results in increased expression of and affects the localization of HSP90AB1 protein (PMID 15497505)
- [Desoxycorticosterone Acetate co-treated with Sodium Chloride, Dietary co-treated with Potassium Chloride] results in decreased expression of IGF1 mRNA (PMID 22228705)
- IGF2R protein alternative form promotes the reaction [Sodium Chloride, Dietary results in increased expression of VIM protein] (PMID 30450786)
- IGF2R protein alternative form results in increased susceptibility to Sodium Chloride, Dietary (PMID 30450786)
- [IGF2R protein alternative form results in increased susceptibility to Sodium Chloride, Dietary] which results in increased expression of IGF2R protein (PMID 30450786)
- [IGF2R protein alternative form results in increased susceptibility to Sodium Chloride, Dietary] which results in increased expression of MMP2 protein (PMID 30450786)
- [IGF2R protein alternative form results in increased susceptibility to Sodium Chloride, Dietary] which results in increased expression of MMP9 protein (PMID 30450786)
- [IGF2R protein alternative form results in increased susceptibility to Sodium Chloride, Dietary] which results in increased expression of PLAT protein (PMID 30450786)
- [IGF2R protein alternative form results in increased susceptibility to Sodium Chloride, Dietary] which results in increased expression of PLAU protein (PMID 30450786)
- Sodium Chloride, Dietary promotes the reaction [IGF2R protein alternative form results in increased expression of VIM protein] (PMID 30450786)
- 2-tert-butylhydroquinone inhibits the reaction [Sodium Chloride, Dietary results in increased expression of IKBKB protein modified form] (PMID 28844481)
- Amitrole promotes the reaction [Sodium Chloride, Dietary results in decreased expression of IL10 protein] (PMID 25891026)
- catalase-polyethylene glycol inhibits the reaction [Sodium Chloride, Dietary results in decreased expression of IL10 protein] (PMID 25891026)
- GYY 4137 inhibits the reaction [Sodium Chloride, Dietary results in decreased expression of IL10 protein] (PMID 28185984)
- Hydroxylamine promotes the reaction [Sodium Chloride, Dietary results in decreased expression of IL10 protein] (PMID 28185984)
- Thioctic Acid inhibits the reaction [Sodium Chloride, Dietary results in decreased expression of IL10] (PMID 26518973)
- 2-tert-butylhydroquinone inhibits the reaction [Sodium Chloride, Dietary results in increased expression of and results in increased secretion of IL1B protein] (PMID 28844481)
- Amitrole promotes the reaction [Sodium Chloride, Dietary results in increased expression of IL1B protein] (PMID 25891026)
- catalase-polyethylene glycol inhibits the reaction [Sodium Chloride, Dietary results in increased expression of IL1B protein] (PMID 25891026)
- [Desoxycorticosterone co-treated with Sodium Chloride, Dietary] results in increased expression of IL1B mRNA (PMID 21135038)
- GYY 4137 inhibits the reaction [Sodium Chloride, Dietary results in increased expression of IL1B protein] (PMID 28185984)
- Hydroxylamine promotes the reaction [Sodium Chloride, Dietary results in increased expression of IL1B protein] (PMID 28185984)
- Sodium Chloride, Dietary results in increased expression of and results in increased secretion of IL1B protein (PMID 28844481)
- Thioctic Acid inhibits the reaction [Sodium Chloride, Dietary results in increased expression of IL1B] (PMID 26518973)
- Valproic Acid inhibits the reaction [Sodium Chloride, Dietary results in increased expression of IL1B mRNA] (PMID 28693025)
- 2-tert-butylhydroquinone inhibits the reaction [Sodium Chloride, Dietary results in increased expression of and results in increased secretion of IL6 protein] (PMID 28844481)
- Sodium Chloride, Dietary results in increased expression of and results in increased secretion of IL6 protein (PMID 28844481)
- Thioctic Acid inhibits the reaction [Sodium Chloride, Dietary results in increased expression of IL6] (PMID 26518973)
- Valproic Acid inhibits the reaction [Sodium Chloride, Dietary results in increased expression of IL6 mRNA] (PMID 28693025)
- Acarbose inhibits the reaction [[Dietary Sucrose co-treated with Sodium Chloride, Dietary] results in increased expression of INS1 protein] (PMID 9313782)
- [Dietary Sucrose co-treated with Sodium Chloride, Dietary] results in increased expression of INS1 protein (PMID 9313782)
- [Fructose co-treated with Sodium Chloride, Dietary deficiency] results in decreased expression of INSR mRNA (PMID 14633139)
- [Fructose co-treated with Sodium Chloride, Dietary deficiency] results in decreased expression of INSR protein (PMID 14633139)
- [Desoxycorticosterone Acetate co-treated with Sodium Chloride, Dietary co-treated with Potassium Chloride] results in decreased expression of ITM2B mRNA (PMID 22228705)
- [Desoxycorticosterone Acetate co-treated with Sodium Chloride, Dietary co-treated with Potassium Chloride] results in decreased expression of KCNJ1 mRNA (PMID 22228705)
- [Desoxycorticosterone co-treated with Sodium Chloride, Dietary] results in increased expression of LCN2 mRNA (PMID 21135038)
- Mineralocorticoid Receptor Antagonists inhibits the reaction [[Desoxycorticosterone co-treated with Sodium Chloride, Dietary] results in increased expression of LCN2 mRNA] (PMID 21135038)
- [Desoxycorticosterone Acetate co-treated with Sodium Chloride, Dietary co-treated with Potassium Chloride] results in decreased expression of LPL mRNA (PMID 22228705)
- [Desoxycorticosterone Acetate co-treated with Sodium Chloride, Dietary co-treated with Potassium Chloride] results in decreased expression of MDH1 mRNA (PMID 22228705)
- [Desoxycorticosterone Acetate co-treated with Sodium Chloride, Dietary] results in decreased expression of MIR146A mRNA (PMID 30290168)
- Metformin inhibits the reaction [[Desoxycorticosterone Acetate co-treated with Sodium Chloride, Dietary] results in decreased expression of MIR146A mRNA] (PMID 30290168)
- [Desoxycorticosterone Acetate co-treated with Sodium Chloride, Dietary] results in increased expression of MIR155 mRNA (PMID 30290168)
- Metformin inhibits the reaction [[Desoxycorticosterone Acetate co-treated with Sodium Chloride, Dietary] results in increased expression of MIR155 mRNA] (PMID 30290168)
- [Desoxycorticosterone Acetate co-treated with Sodium Chloride, Dietary] results in decreased expression of MIR99B mRNA (PMID 30290168)
- Metformin inhibits the reaction [[Desoxycorticosterone Acetate co-treated with Sodium Chloride, Dietary] results in decreased expression of MIR99B mRNA] (PMID 30290168)
- Thioctic Acid inhibits the reaction [Sodium Chloride, Dietary results in increased expression of NCF1] (PMID 26518973)
- 2-tert-butylhydroquinone inhibits the reaction [Sodium Chloride, Dietary results in decreased expression of NFE2L2 protein] (PMID 28844481)
- [Desoxycorticosterone Acetate co-treated with Sodium Chloride, Dietary co-treated with Potassium Chloride] results in decreased expression of NHERF2 mRNA (PMID 22228705)
- octabromodiphenyl ether DE-79 inhibits the reaction [Sodium Chloride, Dietary results in increased expression of NOS1 mRNA] (PMID 32032643)
- octabromodiphenyl ether DE-79 inhibits the reaction [Sodium Chloride, Dietary results in increased expression of NOS1 protein] (PMID 32032643)
- Amitrole promotes the reaction [Sodium Chloride, Dietary results in increased expression of NOX4 protein] (PMID 25891026)
- catalase-polyethylene glycol inhibits the reaction [Sodium Chloride, Dietary results in increased expression of NOX4 protein] (PMID 25891026)
- GYY 4137 inhibits the reaction [Sodium Chloride, Dietary results in increased expression of NOX4 protein] (PMID 28185984)
- Hydroxylamine promotes the reaction [Sodium Chloride, Dietary results in increased expression of NOX4 protein] (PMID 28185984)
- [Desoxycorticosterone Acetate co-treated with Sodium Chloride, Dietary co-treated with Potassium Chloride] results in decreased expression of NPTN mRNA (PMID 22228705)
- [AM 251 co-treated with Water deficiency co-treated with Sodium Chloride, Dietary deficiency] results in increased expression of NPY mRNA (PMID 26468265)
- AM 251 promotes the reaction [[Water deficiency co-treated with Sodium Chloride, Dietary deficiency] results in increased expression of OXT mRNA] (PMID 26468265)
- arachidonyl-2-chloroethylamide inhibits the reaction [[Water deficiency co-treated with Sodium Chloride, Dietary deficiency] results in increased expression of OXT mRNA] (PMID 26468265)
- arachidonyl-2-chloroethylamide inhibits the reaction [[Water deficiency co-treated with Sodium Chloride, Dietary deficiency] results in increased secretion of OXT protein] (PMID 26468265)
- [Water deficiency co-treated with Sodium Chloride, Dietary deficiency] results in increased expression of OXT mRNA (PMID 26468265)
- [Water deficiency co-treated with Sodium Chloride, Dietary deficiency] results in increased secretion of OXT protein (PMID 26468265)
- [Aldosterone co-treated with Sodium Chloride, Dietary] results in increased expression of PLAT mRNA (PMID 27773435)
- [Aldosterone co-treated with Sodium Chloride, Dietary] results in increased activity of PLG protein modified form (PMID 27773435)
- arachidonyl-2-chloroethylamide promotes the reaction [[Water deficiency co-treated with Sodium Chloride, Dietary deficiency] results in increased expression of PMCH mRNA] (PMID 26468265)
- [Water deficiency co-treated with Sodium Chloride, Dietary deficiency] results in increased expression of PMCH mRNA (PMID 26468265)
- AM 251 promotes the reaction [[Water deficiency co-treated with Sodium Chloride, Dietary deficiency] results in increased expression of POMC mRNA] (PMID 26468265)
- arachidonyl-2-chloroethylamide inhibits the reaction [[Water deficiency co-treated with Sodium Chloride, Dietary deficiency] results in increased expression of POMC mRNA] (PMID 26468265)
- [Water deficiency co-treated with Sodium Chloride, Dietary deficiency] results in increased expression of POMC mRNA (PMID 26468265)
- AICA ribonucleotide inhibits the reaction [Sodium Chloride, Dietary results in decreased phosphorylation of and results in decreased activity of PRKAA1 protein] (PMID 20349193)
- AICA ribonucleotide inhibits the reaction [Sodium Chloride, Dietary results in increased expression of PRKAA1 mRNA] (PMID 20349193)
- Sodium Chloride, Dietary results in decreased phosphorylation of and results in decreased activity of PRKAA1 protein (PMID 20349193)
- 2-tert-butylhydroquinone inhibits the reaction [Sodium Chloride, Dietary results in increased activity of RELA protein] (PMID 28844481)
- [Nitric Oxide deficiency co-treated with Sodium Chloride, Dietary] results in increased expression of REN protein (PMID 7541960)
- [Aldosterone co-treated with Sodium Chloride, Dietary] results in increased expression of SERPINE1 mRNA (PMID 27773435)
- [Capsaicin co-treated with Sodium Chloride, Dietary] results in increased expression of SLC12A1 mRNA (PMID 17414671)
- 2-tert-butylhydroquinone inhibits the reaction [Sodium Chloride, Dietary results in decreased expression of SOD1 protein] (PMID 28844481)
- GYY 4137 inhibits the reaction [Sodium Chloride, Dietary results in decreased expression of SOD1 protein] (PMID 28185984)
- Hydroxylamine promotes the reaction [Sodium Chloride, Dietary results in decreased expression of SOD1 protein] (PMID 28185984)
- Thioctic Acid inhibits the reaction [Sodium Chloride, Dietary results in decreased expression of SOD1] (PMID 26518973)
